# Mgll, monoglyceride lipase (Mus musculus)

Lipid-related gene in the LIPID MAPS Proteome Database (LMP001602). Gene ID 23945. UniProt O35678, Q3UFN1.

Synonyms: AA589436; Magl; Mgl
Map Location: 6 D1 6
Summary: This gene encodes a monoglyceride lipase, which catalyzes the hydrolysis of monoglycerides into fatty acids and glycerol. This enzyme is also thought to hydrolyze the endocannabinoid 2-arachidonoylglycerol. Alternatively spliced transcript variants have been described. [provided by RefSeq, Oct 2009]
GO process: long term synaptic depression (IMP); regulation of axon extension (IMP)
GO component: axon (IDA); synapse (IDA); varicosity (IDA)
Domains: Alpha/Beta hydrolase fold; Alpha/beta hydrolase fold-1; Lysophospholipase_put